Organism: Dictyostelium discoideum (Social amoeba)

Sub-pathway: N(1)-(5-phospho-D-ribosyl)glycinamide from 5-phospho-alpha-D-ribose 1-diphosphate
Step 1 of 2: Amidophosphoribosyltransferase, gene purF, UniProt Q86A85, EC 2.4.2.14
  5-phospho-beta-D-ribosylamine + L-glutamate + diphosphate = 5-phospho-alpha-D-ribose 1-diphosphate + L-glutamine + H2O [RHEA:14905]
  Cofactors: Mg(2+), [4Fe-4S] cluster
Step 2 of 2: Bifunctional purine biosynthetic protein purD, gene purD, UniProt Q54GJ2, EC 6.3.4.13, 6.3.3.1
  5-phospho-beta-D-ribosylamine + glycine + ATP = N(1)-(5-phospho-beta-D-ribosyl)glycinamide + ADP + phosphate + H(+) [RHEA:17453]
  2-formamido-N(1)-(5-O-phospho-beta-D-ribosyl)acetamidine + ATP = 5-amino-1-(5-phospho-beta-D-ribosyl)imidazole + ADP + phosphate + H(+) [RHEA:23032]
  Cofactors: Mg(2+), Mn(2+)
  Location: Cytoplasm, cytosol
  Evidence for the pathway: curator inference

Sub-pathway: N(2)-formyl-N(1)-(5-phospho-D-ribosyl)glycinamide from N(1)-(5-phospho-D-ribosyl)glycinamide (10-formyl THF route)
Step 1 of 1: Phosphoribosylglycinamide formyltransferase, gene purN, UniProt Q54I60, EC 2.1.2.2
  N(1)-(5-phospho-beta-D-ribosyl)glycinamide + (6R)-10-formyltetrahydrofolate = N(2)-formyl-N(1)-(5-phospho-beta-D-ribosyl)glycinamide + (6S)-5,6,7,8-tetrahydrofolate + H(+) [RHEA:15053]

Sub-pathway: 5-amino-1-(5-phospho-D-ribosyl)imidazole from N(2)-formyl-N(1)-(5-phospho-D-ribosyl)glycinamide
Step 1 of 2: Phosphoribosylformylglycinamidine synthase, gene purL, UniProt Q54JC8, EC 6.3.5.3
  N(2)-formyl-N(1)-(5-phospho-beta-D-ribosyl)glycinamide + L-glutamine + ATP + H2O = 2-formamido-N(1)-(5-O-phospho-beta-D-ribosyl)acetamidine + L-glutamate + ADP + phosphate + H(+) [RHEA:17129]
  Location: Cytoplasm
Step 2 of 2: Bifunctional purine biosynthetic protein purD, gene purD, UniProt Q54GJ2, EC 6.3.4.13, 6.3.3.1
  5-phospho-beta-D-ribosylamine + glycine + ATP = N(1)-(5-phospho-beta-D-ribosyl)glycinamide + ADP + phosphate + H(+) [RHEA:17453]
  2-formamido-N(1)-(5-O-phospho-beta-D-ribosyl)acetamidine + ATP = 5-amino-1-(5-phospho-beta-D-ribosyl)imidazole + ADP + phosphate + H(+) [RHEA:23032]
  Cofactors: Mg(2+), Mn(2+)
  Location: Cytoplasm, cytosol
  Function: Catalyzes the second and fifth step in the 'de novo' purine biosynthesis pathway; contains phosphoribosylamine--glycine ligase (GARS) and phosphoribosylformylglycinamidine cyclo-ligase (AIRS) activities.
  Evidence for the pathway: curator inference

Sub-pathway: 5-amino-1-(5-phospho-D-ribosyl)imidazole-4-carboxylate from 5-amino-1-(5-phospho-D-ribosyl)imidazole (carboxylase route)
Step 1 of 1: Bifunctional purine synthesis protein purC/E, gene purC/E, UniProt Q54QE4, EC 6.3.2.6, 4.1.1.21
  5-amino-1-(5-phospho-D-ribosyl)imidazole-4-carboxylate + L-aspartate + ATP = (2S)-2-[5-amino-1-(5-phospho-beta-D-ribosyl)imidazole-4-carboxamido]succinate + ADP + phosphate + 2 H(+) [RHEA:22628]
  5-amino-1-(5-phospho-D-ribosyl)imidazole-4-carboxylate + H(+) = 5-amino-1-(5-phospho-beta-D-ribosyl)imidazole + CO2 [RHEA:10792]
  Cofactors: Mg(2+), Mn(2+)
  Function: Bifunctional enzyme involved in de novo IMP synthesis, an essential step for de nove purine synthesis.

Sub-pathway: 5-amino-1-(5-phospho-D-ribosyl)imidazole-4-carboxamide from 5-amino-1-(5-phospho-D-ribosyl)imidazole-4-carboxylate
Step 1 of 2: Bifunctional purine synthesis protein purC/E, gene purC/E, UniProt Q54QE4, EC 6.3.2.6, 4.1.1.21
  5-amino-1-(5-phospho-D-ribosyl)imidazole-4-carboxylate + L-aspartate + ATP = (2S)-2-[5-amino-1-(5-phospho-beta-D-ribosyl)imidazole-4-carboxamido]succinate + ADP + phosphate + 2 H(+) [RHEA:22628]
  5-amino-1-(5-phospho-D-ribosyl)imidazole-4-carboxylate + H(+) = 5-amino-1-(5-phospho-beta-D-ribosyl)imidazole + CO2 [RHEA:10792]
  Cofactors: Mg(2+), Mn(2+)
Step 2 of 2: Adenylosuccinate lyase, gene purB, UniProt Q54J34, EC 4.3.2.2
  N(6)-(1,2-dicarboxyethyl)-AMP = fumarate + AMP [RHEA:16853]
  (2S)-2-[5-amino-1-(5-phospho-beta-D-ribosyl)imidazole-4-carboxamido]succinate = 5-amino-1-(5-phospho-beta-D-ribosyl)imidazole-4-carboxamide + fumarate [RHEA:23920]

Sub-pathway: 5-formamido-1-(5-phospho-D-ribosyl)imidazole-4-carboxamide from 5-amino-1-(5-phospho-D-ribosyl)imidazole-4-carboxamide (10-formyl THF route)
Step 1 of 1: Bifunctional purine biosynthesis protein purH, gene purH, UniProt Q86L14, EC 2.1.2.3, 3.5.4.10
  (6R)-10-formyltetrahydrofolate + 5-amino-1-(5-phospho-beta-D-ribosyl)imidazole-4-carboxamide = 5-formamido-1-(5-phospho-D-ribosyl)imidazole-4-carboxamide + (6S)-5,6,7,8-tetrahydrofolate [RHEA:22192]
  IMP + H2O = 5-formamido-1-(5-phospho-D-ribosyl)imidazole-4-carboxamide [RHEA:18445]
  Location: Cytoplasm, cytosol

Sub-pathway: IMP from 5-formamido-1-(5-phospho-D-ribosyl)imidazole-4-carboxamide
Step 1 of 1: Bifunctional purine biosynthesis protein purH, gene purH, UniProt Q86L14, EC 2.1.2.3, 3.5.4.10
  (6R)-10-formyltetrahydrofolate + 5-amino-1-(5-phospho-beta-D-ribosyl)imidazole-4-carboxamide = 5-formamido-1-(5-phospho-D-ribosyl)imidazole-4-carboxamide + (6S)-5,6,7,8-tetrahydrofolate [RHEA:22192]
  IMP + H2O = 5-formamido-1-(5-phospho-D-ribosyl)imidazole-4-carboxamide [RHEA:18445]
  Location: Cytoplasm, cytosol

Pathway: IMP biosynthesis via de novo pathway (purine metabolism) in Dictyostelium discoideum (Social amoeba).
